Biosynthesis of cremeomycin in Streptomyces cremeus

Organism: Streptomyces cremeus (NCBI taxon 66881)
Biosynthetic class: other
Locus: KT381192.1
Annotation: completeness unknown, quality questionable.

Compounds
cremeomycin: C8H6N2O4, 194.0328 Da; SMILES COC1=CC=C(C(O)=O)C(=O)C1=[N+]=[N-]; bioactivity: antibacterial, antifungal, cytotoxic; database ids npatlas:NPA06413, pubchem:54704722

Genes, in cluster order
creA (ALA99198.1; 365 aa, + strand): CreA. predicted role: biosynthetic, additional; domains PF00881
creB (ALA99199.1; 399 aa, + strand): CreB
creC (ALA99200.1; 467 aa, + strand): CreC. predicted role: transport
creD (ALA99201.1; 476 aa, - strand): CreD. predicted role: biosynthetic, additional
creE (ALA99202.1; 666 aa, - strand): CreE
creH (ALA99203.1; 367 aa, - strand): CreH
creI (ALA99204.1; 271 aa, - strand): creI
creF (ALA99205.1; 287 aa, + strand): CreF. predicted role: regulatory
creG (ALA99206.1; 249 aa, - strand): CreG
creJ (ALA99207.1; 168 aa, - strand): CreJ
creK (ALA99208.1; 431 aa, + strand): CreK. predicted role: transport
creL (ALA99209.1; 394 aa, + strand): CreL. predicted role: other
creM (ALA99210.1; 553 aa, + strand): CreM. predicted role: biosynthetic, additional; domain order AMP-binding
creN (ALA99211.1; 365 aa, + strand): CreN. predicted role: biosynthetic, additional

References: PMID 26278892